MNXR158648: 3-Hydroxyacyl Coenzyme A Dehydrogenase

Reaction: NADH + H(+) + 3-Oxoheptanoyl Coenzyme A = 3-hydroxy-heptanoyl-CoA + NAD(+)
Mass and charge balanced.
Compounds:
- NADH (MNXM10; chebi:57945), C21H27N7O14P2, charge -2, SMILES NC(=O)C1=CN([C@@H]2O[C@H](COP(=O)([O-])OP(=O)([O-])OC[C@H]3O[C@@H](N4C=NC5=C4N=CN=C5N)[C@H](O)[C@@H]3O)[C@@H](O)[C@H]2O)C=CC1
- H(+) (MNXM1; mnx:PROTON), H, charge 1, SMILES [H+]
- 3-Oxoheptanoyl Coenzyme A (MNXM744550; biggM:M00877), C28H42N7O18P3S, charge -4, SMILES CCCCC(=O)CC(=O)SCCNC(=O)CCNC(=O)[C@H](O)C(C)(C)COP(=O)([O-])OP(=O)([O-])OC[C@H]1O[C@@H](N2C=NC3=C(N)N=CN=C32)[C@H](O)[C@@H]1OP(=O)([O-])[O-]
- 3-hydroxy-heptanoyl-CoA (MNXM1101959; metacycM:CPD-15659), C28H44N7O18P3S, charge -4, SMILES CCCCC(O)CC(=O)SCCNC(=O)CCNC(=O)[C@H](O)C(C)(C)COP(=O)([O-])OP(=O)([O-])OC[C@H]1O[C@@H](N2C=NC3=C2N=CN=C3N)[C@H](O)[C@@H]1OP(=O)([O-])[O-]
- NAD(+) (MNXM8; chebi:57540), C21H26N7O14P2, charge -1, SMILES NC(=O)C1=CC=C[N+]([C@@H]2O[C@H](COP(=O)([O-])OP(=O)([O-])OC[C@H]3O[C@@H](N4C=NC5=C4N=CN=C5N)[C@H](O)[C@@H]3O)[C@@H](O)[C@H]2O)=C1

The same reaction in each source database:
- BiGG HMR_3200 (3-Hydroxyacyl Coenzyme A Dehydrogenase): H+ + Nicotinamide adenine dinucleotide - reduced + 3-Oxoheptanoyl Coenzyme A = Nicotinamide adenine dinucleotide + 3-Hydroxyheptanoyl Coenzyme A
